chrysin
Mus musculus, Comparative Toxicogenomics Database, MeSH C043561

Chrysin results in increased expression of protein:
- Adipoq, Cebpa (PMID 30445784)
- Bdnf (PMID 29054324)

Chrysin results in increased expression of mRNA:
- Cyp1a1 (PMID 20930378)
- Cyp2b10 (PMID 25625231)
- Tyr (PMID 21071833)

Chrysin results in decreased expression of protein:
- Lep, Rbp4, Tnf (PMID 30445784)

Chrysin results in decreased activity of protein:
- Abcb1b (PMID 27996361)

Interactions in context:
- chrysin inhibits the reaction [ABCG2 protein results in increased transport of Nitrofurantoin] (PMID 17093006)
- chrysin inhibits the reaction [Aluminum Chloride results in increased activity of ACHE protein] (PMID 34774662)
- chrysin inhibits the reaction [Carbon Tetrachloride results in increased expression of ACTA2 mRNA] (PMID 26297989)
- chrysin binds to and results in increased activity of AHR protein (PMID 14644660)
- chrysin inhibits the reaction [[Methionine deficiency co-treated with Choline deficiency] results in decreased expression of APOB mRNA] (PMID 32220030)
- chrysin inhibits the reaction [[Methionine deficiency co-treated with Choline deficiency] results in decreased expression of APOB protein] (PMID 32220030)
- chrysin inhibits the reaction [Aluminum Chloride results in increased activity of BCHE protein] (PMID 34774662)
- chrysin inhibits the reaction [Oxidopamine results in decreased expression of BDNF protein] (PMID 29054324)
- chrysin inhibits the reaction [Aluminum Chloride results in decreased activity of CAT protein] (PMID 34774662)
- chrysin inhibits the reaction [[Methionine deficiency co-treated with Choline deficiency] results in decreased activity of CAT protein] (PMID 32220030)
- chrysin inhibits the reaction [Lipopolysaccharides results in increased expression of CXCL10 mRNA] (PMID 19426678)
- chrysin inhibits the reaction [Poly I-C results in increased expression of CXCL10 mRNA] (PMID 19426678)
- chrysin promotes the reaction [beta-Naphthoflavone results in increased expression of CYP1A1 mRNA] (PMID 20930378)
- NR1I3 gene mutant form inhibits the reaction [chrysin results in increased expression of CYP2B10 mRNA] (PMID 25625231)
- chrysin inhibits the reaction [Diazinon results in decreased expression of FOXP3 mRNA] (PMID 36114367)
- chrysin inhibits the reaction [Diazinon results in increased expression of GATA3 mRNA] (PMID 36114367)
- chrysin inhibits the reaction [Oxidopamine results in decreased expression of GDNF protein] (PMID 29054324)
- chrysin inhibits the reaction [[Methionine deficiency co-treated with Choline deficiency] results in increased phosphorylation of and affects the localization of HNF4A protein] (PMID 32220030)
- chrysin inhibits the reaction [Diazinon results in decreased expression of IFNG mRNA] (PMID 36114367)
- chrysin inhibits the reaction [Diazinon results in decreased expression of IFNG protein] (PMID 36114367)
- chrysin inhibits the reaction [Oxidopamine results in increased expression of IFNG protein] (PMID 29054324)
- chrysin inhibits the reaction [Diazinon results in increased expression of IL10 mRNA] (PMID 36114367)
- chrysin inhibits the reaction [Oxidopamine results in decreased expression of IL10 protein] (PMID 29054324)
- chrysin inhibits the reaction [Diazinon results in increased expression of IL17A mRNA] (PMID 36114367)
- chrysin inhibits the reaction [Oxidopamine results in increased expression of IL1B protein] (PMID 29054324)
- chrysin inhibits the reaction [Diazinon results in increased expression of IL4 mRNA] (PMID 36114367)
- chrysin inhibits the reaction [Oxidopamine results in increased expression of IL6 protein] (PMID 29054324)
- chrysin inhibits the reaction [Poly I-C results in increased expression of IRF3 mRNA] (PMID 19426678)
- chrysin inhibits the reaction [Oxidopamine results in decreased expression of NGF protein] (PMID 29054324)
- chrysin inhibits the reaction [Lipopolysaccharides results in increased expression of NOS2 mRNA] (PMID 11343698)
- chrysin inhibits the reaction [Lipopolysaccharides results in increased expression of NOS2 protein] (PMID 16934226, 17570322)
- PPARG protein affects the reaction [chrysin inhibits the reaction [Lipopolysaccharides results in increased expression of NOS2 mRNA]] (PMID 11343698)
- chrysin binds to and results in increased activity of NR1I2 protein (PMID 33049310)
- chrysin binds to and results in increased activity of PPARG protein (PMID 11343698, 33049310)
- PPARG protein affects the reaction [chrysin inhibits the reaction [Lipopolysaccharides results in increased expression of PTGS2 mRNA]] (PMID 11343698)
- chrysin inhibits the reaction [Lipopolysaccharides results in increased expression of PTGS2 mRNA] (PMID 11343698)
- chrysin inhibits the reaction [Oxidopamine results in increased phosphorylation of RELA protein] (PMID 29054324)
- chrysin inhibits the reaction [Diazinon results in increased expression of RORC mRNA] (PMID 36114367)
- chrysin inhibits the reaction [Oxidopamine results in increased expression of S100B protein] (PMID 29054324)
- chrysin inhibits the reaction [Carbon Tetrachloride results in increased expression of SMAD2 mRNA] (PMID 26297989)
- chrysin inhibits the reaction [Carbon Tetrachloride results in increased expression of SMAD3 mRNA] (PMID 26297989)
- chrysin inhibits the reaction [Diazinon results in decreased expression of TBX21 mRNA] (PMID 36114367)
- chrysin inhibits the reaction [Carbon Tetrachloride results in increased expression of TGFB1 mRNA] (PMID 26297989)
- chrysin inhibits the reaction [Diazinon results in increased expression of TGFB1 mRNA] (PMID 36114367)
- chrysin inhibits the reaction [Lipopolysaccharides results in increased secretion of TNF protein] (PMID 16934226)
- chrysin inhibits the reaction [Oxidopamine results in increased expression of TNF protein] (PMID 29054324)

Effects on cell and tissue processes:
- chrysin results in increased apoptotic process, in B-Lymphocytes, Cell Line, Tumor (PMID 26367700)
- chrysin results in increased apoptotic process, in Skin, Cell Line, Tumor (PMID 29352974)
- chrysin results in decreased cell growth, in Skin, Cell Line, Tumor (PMID 29352974)
- chrysin results in decreased cell population proliferation, in B-Lymphocytes, Cell Line, Tumor (PMID 26367700)
- chrysin results in decreased cellular metabolic process, in 3T3-L1 Cells, Adipocytes (PMID 30445784)
- chrysin inhibits the reaction [[Cisplatin affects creatinine metabolic process] which results in increased abundance of Creatinine], in Serum (PMID 37057715)
- chrysin inhibits the reaction [INS protein results in increased establishment of protein localization to plasma membrane], in 3T3-L1 Cells (PMID 30591588)
- chrysin inhibits the reaction [[INS protein results in increased establishment of protein localization to plasma membrane] which affects the localization of SLC2A4 protein], in 3T3-L1 Cells (PMID 30591588)
- chrysin results in increased glucose import, in 3T3-L1 Cells, Adipocytes (PMID 30445784)
- chrysin inhibits the reaction [[Methionine deficiency co-treated with Choline deficiency] results in increased inflammatory response], in Liver (PMID 32220030)
- chrysin inhibits the reaction [[Aluminum Chloride affects lipid catabolic process] which results in increased abundance of Malondialdehyde], in Cerebral Cortex (PMID 34774662)
- chrysin inhibits the reaction [[Aluminum Chloride affects lipid catabolic process] which results in increased abundance of Malondialdehyde], in Hippocampus (PMID 34774662)
- chrysin inhibits the reaction [[[Methionine deficiency co-treated with Choline deficiency] affects lipid catabolic process] which results in increased abundance of Malondialdehyde], in Liver (PMID 32220030)
- chrysin inhibits the reaction [[Methionine deficiency co-treated with Choline deficiency] results in increased lipid droplet formation], in Liver (PMID 32220030)
- chrysin results in increased lipid droplet formation, in 3T3-L1 Cells, Adipocytes (PMID 30445784)
- chrysin inhibits the reaction [Oxidopamine affects locomotion involved in locomotory behavior] (PMID 29054324)
- chrysin inhibits the reaction [Oxidopamine promotes the reaction [Apomorphine results in increased locomotion involved in locomotory behavior]] (PMID 29054324)
- chrysin results in increased macrophage activation, in Skin, Cell Line, Tumor (PMID 29352974)
- chrysin inhibits the reaction [Aluminum Chloride affects memory] (PMID 34774662)
- chrysin results in increased natural killer cell activation, in Skin, Cell Line, Tumor (PMID 29352974)
- chrysin inhibits the reaction [Aluminum Chloride results in increased necrotic cell death], in Cerebral Cortex, Neurons (PMID 34774662)
- chrysin inhibits the reaction [Aluminum Chloride results in increased necrotic cell death], in Hippocampus, Neurons (PMID 34774662)
- chrysin inhibits the reaction [Diazinon results in increased negative regulation of humoral immune response], in Blood (PMID 36114367)
- chrysin results in increased negative regulation of mitotic cell cycle, in Skin, Cell Line, Tumor (PMID 29352974)
- chrysin inhibits the reaction [Diazinon results in increased negative regulation of phagocytosis], in Blood (PMID 36114367)
- chrysin inhibits the reaction [Diazinon results in increased negative regulation of type IV hypersensitivity], in Blood (PMID 36114367)
- chrysin results in increased nitric oxide biosynthetic process, in Skin, Cell Line, Tumor (PMID 29352974)
- chrysin inhibits the reaction [Aluminum Chloride results in increased protein oxidation], in Hippocampus (PMID 34774662)
- chrysin inhibits the reaction [[[Methionine deficiency co-treated with Choline deficiency] affects reactive oxygen species metabolic process] which results in increased abundance of Reactive Oxygen Species], in Liver (PMID 32220030)
- chrysin inhibits the reaction [Aluminum Chloride results in decreased superoxide dismutase activity], in Hippocampus (PMID 34774662)
- chrysin inhibits the reaction [Aluminum Chloride results in increased superoxide dismutase activity], in Cerebral Cortex (PMID 34774662)
- chrysin inhibits the reaction [[Methionine deficiency co-treated with Choline deficiency] results in decreased superoxide dismutase activity], in Liver (PMID 32220030)
- chrysin results in increased T cell mediated cytotoxicity, in Skin, Cell Line, Tumor (PMID 29352974)
- chrysin inhibits the reaction [[[Methionine deficiency co-treated with Choline deficiency] affects triglyceride metabolic process] which results in increased abundance of Triglycerides], in Liver (PMID 32220030)
- chrysin inhibits the reaction [[Methionine deficiency co-treated with Choline deficiency] inhibits the reaction [tyloxapol results in increased very-low-density lipoprotein particle]], in Serum (PMID 32220030)
- chrysin inhibits the reaction [[Methionine deficiency co-treated with Choline deficiency] results in decreased very-low-density lipoprotein particle], in Serum (PMID 32220030)
